Reaction: 3alpha,7alpha,12alpha-Trihydroxy-5beta-cholestanoyl-CoA + FAD <=> (24E)-3alpha,7alpha,12alpha-Trihydroxy-5beta-cholest-24-enoyl-CoA + FADH2
KEGG reaction R04592

## Equation
3alpha,7alpha,12alpha-Trihydroxy-5beta-cholestanoyl-CoA + FAD <=> (24E)-3alpha,7alpha,12alpha-Trihydroxy-5beta-cholest-24-enoyl-CoA + FADH2

## Compounds
- FAD (C00016, C27H33N9O15P2)
- FADH2 (C01352, C27H35N9O15P2)
- 3alpha,7alpha,12alpha-Trihydroxy-5beta-cholestanoyl-CoA (C04760, C48H80N7O20P3S)
- (24E)-3alpha,7alpha,12alpha-Trihydroxy-5beta-cholest-24-enoyl-CoA (C05460, C48H78N7O20P3S)

## Substrate-product pairs
- FAD / FADH2 (RC00126)
- 3alpha,7alpha,12alpha-Trihydroxy-5beta-cholestanoyl-CoA / (24E)-3alpha,7alpha,12alpha-Trihydroxy-5beta-cholest-24-enoyl-CoA (RC01942)

## Enzymes
- (EC 1.3.99.-)

## Orthologs
- acyl-ACP dehydrogenase (mbtN, fadE14, K00257)
